(2S)-ibuprofenoyl-CoA = (2R)-ibuprofenoyl-CoA
Rhea reaction RHEA:63176

Participants:
- (2S)-ibuprofenoyl-CoA [(2S)-ibuprofenoyl-CoA(4−)]: CHEBI:146204; formula C34H48N7O17P3S, charge -4; SMILES CC(C)Cc1ccc([C@H](C)C(=O)SCCNC(=O)CCNC(=O)[C@H](O)C(C)(C)COP(=O)([O-])OP(=O)([O-])OC[C@H]2O[C@@H](n3cnc4c(N)ncnc43)[C@H](O)[C@@H]2OP(=O)([O-])[O-])cc1
- (2R)-ibuprofenoyl-CoA [(2R)-ibuprofenoyl-CoA(4−)]: CHEBI:146203; formula C34H48N7O17P3S, charge -4; SMILES CC(C)Cc1ccc([C@@H](C)C(=O)SCCNC(=O)CCNC(=O)[C@H](O)C(C)(C)COP(=O)([O-])OP(=O)([O-])OC[C@H]2O[C@@H](n3cnc4c(N)ncnc43)[C@H](O)[C@@H]2OP(=O)([O-])[O-])cc1
Reaction SMILES (left to right): CC(C)CC1=CC=C([C@H](C)C(=O)SCCNC(=O)CCNC(=O)[C@H](O)C(C)(C)COP(=O)([O-])OP(=O)([O-])OC[C@H]2O[C@@H](N3C=NC4=C3N=CN=C4N)[C@H](O)[C@@H]2OP(=O)([O-])[O-])C=C1>>CC(C)CC1=CC=C([C@@H](C)C(=O)SCCNC(=O)CCNC(=O)[C@H](O)C(C)(C)COP(=O)([O-])OP(=O)([O-])OC[C@H]2O[C@@H](N3C=NC4=C3N=CN=C4N)[C@H](O)[C@@H]2OP(=O)([O-])[O-])C=C1
Status: approved, chemically balanced.
Gene Ontology function: GO:0008111 alpha-methylacyl-CoA racemase activity
Specific form of: a (2S)-2-methylacyl-CoA = a (2R)-2-methylacyl-CoA (RHEA:12657)

Enzymes curated in Swiss-Prot (1 proteins, 1 organisms):
- Mycobacterium tuberculosis (strain ATCC 25618 / H37Rv): mcr, Alpha-methylacyl-CoA racemase (O06543; experimental; PMID:19854148)

Literature: PMID:19854148
